An enzyme

## Reaction
* dolichyl beta-D-glucosyl phosphate + alpha-D-Glc-(1->3)-alpha-D-Man-(1->2)-alpha-D-Man-(1->2)-alpha-D-Man-(1->3)-[alpha-D-Man-(1->2)-alpha-D-Man-(1->3)-[alpha-D-Man-(1->2)-alpha-D-Man-(1->6)]-alpha-D-Man-(1->6)]-beta-D-Man-(1->4)-beta-D-GlcNAc-(1->4)-alpha-D-GlcNAc-diphosphodolichol = alpha-D-Glc-(1->3)-alpha-D-Glc-(1->3)-alpha-D-Man-(1->2)-alpha-D-Man-(1->2)-alpha-D-Man-(1->3)-[alpha-D-Man-(1->2)-alpha-D-Man-(1->3)-[alpha-D-Man-(1->2)-alpha-D-Man-(1->6)]-alpha-D-Man-(1->6)]-beta-D-Man-(1->4)-beta-D-GlcNAc-(1->4)-alpha-D-GlcNAc-diphosphodolichol + dolichyl phosphate

## Reactions in KEGG
* Dolichyl D-glucosyl phosphate + G10598 <=> Dolichyl phosphate + G10599 (R06263)

## Substrates
* dolichyl beta-D-glucosyl phosphate; alpha-D-Glc-(1->3)-alpha-D-Man-(1->2)-alpha-D-Man-(1->2)-alpha-D-Man-(1->3)-[alpha-D-Man-(1->2)-alpha-D-Man-(1->3)-[alpha-D-Man-(1->2)-alpha-D-Man-(1->6)]-alpha-D-Man-(1->6)]-beta-D-Man-(1->4)-beta-D-GlcNAc-(1->4)-alpha-D-GlcNAc-diphosphodolichol

## Products
* alpha-D-Glc-(1->3)-alpha-D-Glc-(1->3)-alpha-D-Man-(1->2)-alpha-D-Man-(1->2)-alpha-D-Man-(1->3)-[alpha-D-Man-(1->2)-alpha-D-Man-(1->3)-[alpha-D-Man-(1->2)-alpha-D-Man-(1->6)]-alpha-D-Man-(1->6)]-beta-D-Man-(1->4)-beta-D-GlcNAc-(1->4)-alpha-D-GlcNAc-diphosphodolichol; dolichyl phosphate

## Pathways
* N-Glycan biosynthesis (map00510)
* Metabolic pathways (map01100)

The enzyme described above: dolichyl-P-Glc:Glc1Man9GlcNAc2-PP-dolichol alpha-1,3-glucosyltransferase
EC 2.4.1.265
Class: Transferases > Glycosyltransferases > Hexosyltransferases
Systematic name: dolichyl beta-D-glucosyl-phosphate:alpha-D-Glc-(1->3)-alpha-D-Man-(1->2)-alpha-D-Man-(1->2)-alpha-D-Man-(1->3)-[alpha-D-Man-(1->2)-alpha-D-Man-(1->3)-[alpha-D-Man-(1->2)-alpha-D-Man-(1->6)]-alpha-D-Man-(1->6)]-beta-D-Man-(1->4)-beta-D-GlcNAc-(1->4)-alpha-D-GlcNAc-diphosphodolichol 3-alpha-D-glucosyltransferase (configuration-inverting)
Also called: ALG8; Dol-P-Glc:Glc1Man9GlcNAc2-PP-Dol alpha-1,3-glucosyltransferase; dolichyl beta-D-glucosyl phosphate:D-Glc-alpha-(1->3)-D-Man-alpha-(1->2)-D-Man-alpha-(1->2)-D-Man-alpha-(1->3)-[D-Man-alpha-(1->2)-D-Man-alpha-(1->3)-[D-Man-alpha-(1->2)-D-Man-alpha-(1->6)]-D-Man-alpha-(1->6)]-D-Man-beta-(1->4)-D-GlcNAc-beta-(1->4)-D-GlcNAc-diphosphodolichol alpha-1,3-glucosyltransferase

## Comment
* The successive addition of three glucose residues by EC 2.4.1.267 (dolichyl-P-Glc:Man9GlcNAc2-PP-dolichol alpha-1,3-glucosyltransferase), EC 2.4.1.265 and EC 2.4.1.256 (dolichyl-P-Glc:Glc2Man9GlcNAc2-PP-dolichol alpha-1,2-glucosyltransferase) represents the final stage of the lipid-linked oligosaccharide assembly.

## Orthologs
* alpha-1,3-glucosyltransferase (ALG8, K03849): human ALG8; budding yeast ALG8; Arabidopsis AT2G44660

## History
* EC 2.4.1.265 created 2011, modified 2012

## References
* Stagljar I et al. New phenotype of mutations deficient in glucosylation of the lipid-linked oligosaccharide: cloning of the ALG8 locus. Proc Natl Acad Sci U S A 91:5977-81 (1994) PMID:8016100
* Runge KW and Robbins PW. A new yeast mutation in the glucosylation steps of the asparagine-linked glycosylation pathway. Formation of a novel asparagine-linked oligosaccharide containing two glucose residues. J Biol Chem 261:15582-90 (1986) PMID:3536907
* Chantret I et al. A deficiency in dolichyl-P-glucose:Glc1Man9GlcNAc2-PP-dolichyl alpha3-glucosyltransferase defines a new subtype of congenital disorders of glycosylation. J Biol Chem 278:9962-71 (2003) PMID:12480927
